MNXR132233: reaction in the MetaNetX namespace

Reaction: Enzyme-ligand complex = Ferredoxin-NADP(H) reductase + NADP(+)
Not balanced or not checked.
Compounds:
- Enzyme-ligand complex (MNXM162296; sabiorkM:29030)
- Ferredoxin-NADP(H) reductase (MNXM162836; sabiorkM:29151)
- NADP(+) (MNXM5; chebi:58349), C21H25N7O17P3, charge -3, SMILES NC(=O)C1=CC=C[N+]([C@@H]2O[C@H](COP(=O)([O-])OP(=O)([O-])OC[C@H]3O[C@@H](N4C=NC5=C4N=CN=C5N)[C@H](OP(=O)([O-])[O-])[C@@H]3O)[C@@H](O)[C@H]2O)=C1

The same reaction in each source database:
- SABIO-RK 13680: NADP+ + Ferredoxin-NADP(H) reductase = Enzyme-ligand complex
